naphthalene disulfonate 1,2-dioxygenase
KEGG reaction R07682

[Equation]
1,6-Naphthalenedisulfonic acid + Oxygen <=> 1,2-Dihydroxynaphthalene-6-sulfonate + Sulfite

[Compounds]
Oxygen (C00007, O2)
Sulfite (C00094, H2SO3)
1,6-Naphthalenedisulfonic acid (C16193, C10H8O6S2)
1,2-Dihydroxynaphthalene-6-sulfonate (C16196, C10H8O5S)

[Substrate-product pairs]
1,6-Naphthalenedisulfonic acid / 1,2-Dihydroxynaphthalene-6-sulfonate (RC01919)

[Pathways]
Naphthalene degradation (map00626)

[Enzymes]
(EC 1.14.99.-)

[Comment]
incomplete reaction (unidentified donor)
